A KEGG ortholog group

Reactions catalysed
- Palmitoyl-CoA + L-Carnitine <=> CoA + L-Palmitoylcarnitine (R01923)

Pathways
- Fatty acid degradation (map00071)
- Fatty acid metabolism (map01212)
- PPAR signaling pathway (map03320)
- Efferocytosis (map04148)
- AMPK signaling pathway (map04152)
- Thermogenesis (map04714)
- Adipocytokine signaling pathway (map04920)
- Glucagon signaling pathway (map04922)
- Alcoholic liver disease (map04936)

Diseases
- Hereditary spastic paraplegia (H00266)

Functional classification
- KEGG Orthology (KO) > Brite Hierarchies > Protein families: genetic information processing > Mitochondrial biogenesis
- Enzymes > 2. Transferases > 2.3  Acyltransferases > 2.3.1  Transferring groups other than aminoacyl groups > 2.3.1.21  carnitine O-palmitoyltransferase
- Mitochondrial biogenesis > Mitochondrial quality control factors > Regulator of mitochondrial biogenesis > Other regulator of mitochondrial biogenesis

This ortholog is carnitine O-palmitoyltransferase 1, brain isoform.
KEGG ortholog K19524
Symbol: CPT1C
EC: 2.3.1.21

Genes in model organisms
- Homo sapiens (human): CPT1C
- Mus musculus (house mouse): Cpt1c
- Rattus norvegicus (rat): Cpt1c

Cross-references
- GO: 0004095

References
- Price N et al. A novel brain-expressed protein related to carnitine palmitoyltransferase I. Genomics 80:433-42 (2002) doi:10.1006/geno.2002.6845
